MNXR195351: indoleamine 2,3-dioxygenase

Reaction: Indoleamine 2,3-dioxygenase + Fe(2+) + heme b + 5-hydroxy-L-tryptophan = Enzyme-ferrous Fe(II) heme-5-Hydroxy-L-tryptophan complex
Not balanced or not checked.
Compounds:
- Indoleamine 2,3-dioxygenase (MNXM1137497; sabiorkM:32238)
- Fe(2+) (MNXM1370983; chebi:29033), Fe, charge 2, SMILES [Fe+2]
- heme b (MNXM249; chebi:60344), C34H30FeN4O4, charge -2, SMILES C=CC1=C(C)C2=CC3=C(C=C)C(C)=C4C=C5C(C)=C(CCC(=O)[O-])C6=[N+]5[Fe-2]5(N7C(=CC1=[N+]25)C(C)=C(CCC(=O)[O-])C7=C6)N43
- 5-hydroxy-L-tryptophan (MNXM730546; chebi:58266), C11H12N2O3, charge 0, SMILES [NH3+][C@@H](CC1=CNC2=C1C=C(O)C=C2)C(=O)[O-]
- Enzyme-ferrous Fe(II) heme-5-Hydroxy-L-tryptophan complex (MNXM1137636; sabiorkM:32566)
EC numbers: 1.13.11.52 (indoleamine 2,3-dioxygenase)

The same reaction in each source database:
- SABIO-RK 15999: Fe2+ + 5-Hydroxy-L-tryptophan + Heme + Indoleamine 2,3-dioxygenase = Enzyme-ferrous Fe(II) heme-5-Hydroxy-L-tryptophan complex
